Phosphatidylinositol 3-kinase complex class IA, p110delta/p50alpha
Organism: Homo sapiens
Complex Portal accession: CPX-5985
Assembly: Heterodimer

Uses 1-phosphatidyl-1D-myo-inositol 4,5-bisphosphate/PI(4,5)P2 (CHEBI:18348) as a substrate to generate the product 1-phosphatidyl-1D-myo-inositol 3,4,5-trisphosphate/PI(3,4,5)P3 (CHEBI:16618) which initiates major signaling pathways downstream. Performs a central role in cellular signaling, mediating responses to growth factors and extracellular stimuli. Expressed predominantly in leukocytes, where it mediates immune responses. Gain-of-function mutations in the phosphoinositide 3-kinase (PI3K) genes PIK3CD and PIK3R1 can cause a combined immunodeficiency syndrome, referred to as activated PI3Kdelta syndrome (APDS).

Properties: PI3Ks are divided into 3 classes based on sequence homology between catalytic subunits and substrate specificity. The class I PI3Ks is further subdivided into two subclasses based on their regulatory subunits, with class IA consisting of three catalytic subunits (p110alpha (PIK3CA), beta(PIK3CB), and delta(PIK3CD)) which associate as obligate heterodimers with one of five different regulatory subunits (p85alpha (PIK3R1), p55alpha(PIK3R1), p50alpha(PIK3R1), p85beta(PIK3R2), and p55gamma(PIK3R3)) collectively referred to as p85, while the class IB consists of a single catalytic subunit, p110gamma (PIK3CG), that can associate with either of two regulatory subunits, p87 (PIK3R6) and p101(PIK3R5). The regulatory subunit maintains the catalytic subunit in an inactive state. Once RTKs are activated, the regulatory subunit binds phosphorylated sites on these receptors via its SH2 domain, leading to activation of the catalytic subunit.

Gene Ontology: B cell differentiation (GO:0030183); immune response (GO:0006955); T cell differentiation (GO:0030217); phosphatidylinositol 3-kinase complex, class IA (GO:0005943); 1-phosphatidylinositol-4-phosphate 3-kinase activity (GO:0035005)

Components:
PIK3CD (Phosphatidylinositol 4,5-bisphosphate 3-kinase catalytic subunit delta isoform, UniProt O00329), 1 copy
PIK3R1 (Phosphatidylinositol 3-kinase regulatory subunit alpha, UniProt P27986-3), 1 copy

Disease: Activated PIK3-delta syndrome [MONDO:0018338]: Activated PI3Kdelta syndrome (APDS; also called PASLI disease) is a primary immunodeficiency caused by hyperactive PI3Kdelta signalling and resultant T cell senescence and/or death and impaired antibody responses. APDS is generally characterized by recurrent sinopulmonary infections with structural lung damage, viraemia with herpes family viruses, lymphoproliferative disease and increased risk of B cell malignancies.
EC: 2.7.1.153
Rhea reactions: RHEA:21292
Reactome: R-HSA-1045152
PDB structures: 6pyr, 6pyu, 5ubt, 5m6u, 5vlr
ChEMBL targets: CHEMBL2111432
hu.MAP: huMAP3_05061.1
Evidence: physical interaction evidence used in manual assertion (ECO:0000353)
References: PMID 20379207, PMID 24587488